Target: NDUFB9
Organism: Homo sapiens
Identifier: Q9Y6M9
Protein name: NADH dehydrogenase [ubiquinone] 1 beta subcomplex subunit 9

Regulation collected from pathway and interaction resources:
- FOXP3 (Forkhead box protein P3) regulates transcription of NDUFB9 [HTRIdb; PMID 20554955]
- Binding partners, no direction known: ELP1 [HPRD, InnateDB, SPIKE; PMID 16169070]; FEZ1 [HPRD, SPIKE; PMID 16169070]; GDF9 [HPRD, SPIKE; PMID 16169070]; HAP1 [HPRD, SPIKE; PMID 16169070, 16713569]; IMMT [HPRD, SPIKE; PMID 16169070, 16713569]; MAGEA11 [HPRD, IntAct, SPIKE; PMID 16189514, 32296183]; SH3GL3 [HPRD, SPIKE; PMID 16169070, 16713569]

Intercellular roles and location: intracellular